Organism: Homo sapiens
Source: Ramilowski location, location

Members (1011):
1. AADAC, AATK, ABCA7, ABCB6, ABCG1, ABCG5, ABCG8, ABL1, ACAT2, ACER1, ACER3, ACSBG1, ACSBG2, ACSL1, ACSL5, ADAM19, AGAP2, AHCYL1, AHCYL2, AHSA1, AKAP1, AKAP6, ALDH3A2, ALG1, ALG11, ALG13, ALG2, ALG6, ALG8, ALG9, ALOX15B, ALOX5AP, AMBP, AMFR, ANK1, ANK2, ANKRD45, ANO5, ANO7, ANP32A, ANTXR2, ANXA5, ANXA6, ANXA7, APBA2, APBB1, APEX1, APH1A, APLP1, APOB
2. APOM, APP, AQP2, ARFGEF2, ARHGAP27, ARMC10, ARSD, ARSF, ARSG, ARSI, ARV1, ASAH2, ASGR1, ASGR2, ASPH, ATF6, ATF6B, ATP11A, ATP11B, ATP2A1, ATP2A2, ATP2A3, ATP6V0C, ATP6V1B1, ATP6V1E1, ATP7A, ATP8A1, ATP8B1, B3GALNT1, B4GALNT1, BACE1, BACE2, BAK1, BCAP31, BCAR1, BCL2, BIK, BLMH, BNIP3L, BRSK2, C1QBP, C5orf46, CA4, CABP1, CABP2, CABP4, CACNA1E, CACNA1S, CALR, CALR3
3. CALU, CALY, CAMLG, CANT1, CANX, CASP4, CASP7, CASQ1, CASQ2, CAVIN1, CBY1, CCDC78, CCL4, CCNA2, CD14, CD1D, CD74, CEL, CELA1, CERCAM, CERK, CERKL, CERS1, CERT1, CES1, CES2, CES3, CES4A, CES5A, CFH, CFTR, CGA, CH25H, CHERP, CHGA, CHGB, CIB1, CKAP4, CLCC1, CLEC2D, CLGN, CLN3, CLN8, CLSTN1, CLSTN2, CLSTN3, CLU, CNBP, CNPY1, CNPY2
4. CNPY3, CNPY4, COL26A1, COLGALT1, COLGALT2, COMT, COPA, COPB1, COPE, CP, CPD, CPE, CPLX2, CPQ, CRABP2, CRAT, CREB3, CREB3L1, CREG1, CREG2, CRELD2, CROCC, CT47B1, CTRB1, CTSA, CTSB, CTSD, CTSE, CTSS, CTSW, CXCL5, CYB5R1, CYB5R3, CYB5R4, CYP17A1, CYP19A1, CYP1A1, CYP1A2, CYP1B1, CYP21A2, CYP26A1, CYP26B1, CYP2A6, CYP2B6, CYP2C18, CYP2C19, CYP2C8, CYP2C9, CYP2D6, CYP2E1
5. CYP2F1, CYP2J2, CYP2S1, CYP39A1, CYP3A4, CYP3A7, CYP46A1, CYP4A11, CYP4B1, CYP4F2, CYP4F3, CYP4F8, CYP4Z1, CYP51A1, CYP7A1, CYP7B1, DAD1, DAOA, DBI, DCTN1, DDHD2, DDOST, DDRGK1, DECR1, DERL1, DERL2, DGAT1, DGAT2, DGKD, DHCR24, DHCR7, DHDDS, DICER1, DIO1, DLG3, DMPK, DNAJB1, DNAJB11, DNAJB12, DNAJB2, DNAJB6, DNAJB7, DNAJB8, DNAJB9, DNAJC1, DNAJC10, DNAJC12, DNAJC14, DNAJC25, DNAJC3
6. DNAJC5, DNAJC8, DNAJC9, DNASE1L1, DNASE1L2, DNM1L, DOLPP1, DPAGT1, DPEP1, DPM1, DPM2, DPM3, DSE, DUOX1, DUOX2, DUOXA2, DUS2, DZIP3, EBP, EBPL, ECEL1, ECPAS, EDA, EDEM1, EDEM2, EDEM3, EDNRB, EEF1D, EIF2AK3, EMC2, EMD, EMID1, EOGT, EPHX1, EPM2A, EPM2AIP1, EPOR, ERAL1, ERAP1, ERAP2, ERGIC1, ERLEC1, ERN1, ERN2, ERO1A, ERO1B, ERP27, ERP29, ERP44, ESYT1
7. EVA1A, EXT1, EXT2, F13B, F5, F9, FABP5, FADS2, FAF2, FAIM2, FAM200A, FANCG, FCGRT, FCRLB, FDFT1, FGB, FGD5, FGFR3, FGFR4, FIBIN, FIBP, FKBP10, FKBP14, FKBP1A, FKBP2, FKBP7, FKBP9, FKRP, FLT3, FMO1, FMO2, FMO3, FMO4, FMO5, FN1, FNDC4, FNDC5, FOS, FOXRED2, G6PC1, G6PC2, G6PC3, G6PD, GABRB3, GAK, GAL3ST1, GALNT1, GANAB, GANC, GAS1
8. GDF15, GDI2, GET3, GGCX, GHDC, GIMAP1, GIMAP4, GIMAP5, GIMAP7, GIT2, GLA, GLYATL1, GLYATL2, GNAI2, GNAZ, GNPTG, GOLGA5, GOLIM4, GOSR2, GPAA1, GPAM, GPAT3, GPER1, GPIHBP1, GPR143, GPR37, GPRC5C, GRB14, GRIA2, GRIK5, GRIN1, GRIP1, GRK4, GRM1, GSPT1, GUSB, H6PD, HACD2, HACE1, HADH, HADHB, HAP1, HAX1, HCRT, HERPUD1, HEXB, HHATL, HLA-A, HLA-DMA, HLA-DMB
9. HLA-DOA, HLA-DOB, HLA-DRA, HLA-G, HMGCL, HMGCR, HMOX1, HMOX2, HOMER1, HOMER2, HOMER3, HOOK3, HPSE, HRC, HRK, HSD11B1, HSD11B2, HSD17B10, HSD17B12, HSD17B2, HSD17B3, HSD17B6, HSD17B7, HSD3B1, HSD3B2, HSD3B7, HSP90B1, HSPA12B, HSPA13, HSPA5, HSPA9, HSPBP1, HSPD1, HTR3A, HTR3B, HTRA2, HYOU1, ICA1, ICMT, IER3, IER3IP1, IFIT2, IFT57, IKBIP, IL15, INHA, INMT, INPP5B, INPP5K, INSIG2
10. IPP, IRAG1, IRAG2, ITGB1BP2, ITPKB, ITPR1, ITPR3, JAKMIP1, JCHAIN, JKAMP, JPH1, JPH2, JPH3, JSRP1, KCNA2, KCNG3, KCNG4, KCNH2, KCNIP3, KCNIP4, KCNJ2, KCNJ5, KCNK6, KCNMB2, KCNN2, KCNN3, KCNQ2, KCNRG, KCNV2, KCTD11, KCTD12, KCTD16, KCTD2, KCTD3, KCTD5, KDELR1, KDELR2, KIF1C, KIFAP3, KTN1, KYAT1, LAMP2, LCLAT1, LCT, LCTL, LEMD3, LIFR, LMAN1, LMAN2L, LONP1
11. LPCAT1, LPCAT4, LPGAT1, LRAT, LRBA, LRIT1, LRP1, LRP6, LRPAP1, LRRC17, LRRC8C, LSG1, LSS, LTC4S, LTF, LTK, LYPLA1, LYST, MAL, MAN1A1, MAN1B1, MAN2C1, MAP3K5, MBTPS1, MCFD2, MESD, MFN2, MGMT, MGST1, MGST2, MGST3, MICB, MINPP1, MLC1, MME, MOGAT2, MOGAT3, MOGS, MOXD1, MPIG6B, MPO, MR1, MRAP, MRC1, MS4A3, MSMB, MSMO1, MSR1, MSRB3, MTDH
12. MTTP, MUC1, MUC16, MUC2, MX1, MYO18A, MYOC, MZB1, NAPG, NAXE, NBEA, NBEAL1, NBEAL2, NCK1, NCK2, NCSTN, NDC1, NDFIP2, NECAB3, NEDD9, NEU1, NHLRC1, NLGN2, NLGN3, NOMO1, NOTCH2, NOTCH3, NOTCH4, NOX5, NPC1, NPC2, NPHS1, NPHS2, NRGN, NSDHL, NSMAF, NT5C3A, NTRK1, OAS1, OAS2, OAS3, OLFM1, OLFML3, OMA1, ORMDL1, ORMDL2, ORMDL3, OS9, OSBPL7, P3H2
13. P4HA1, P4HA2, P4HA3, P4HB, P4HTM, PACS2, PAK2, PAM, PAWR, PCSK6, PCSK9, PCYT1A, PCYT1B, PCYT2, PDE3B, PDE9A, PDIA2, PDIA3, PDIA4, PDIA5, PDIA6, PDILT, PDSS1, PDZD2, PEDS1, PEMT, PGAP1, PGF, PHKA1, PI4K2A, PI4K2B, PI4KB, PICK1, PIGB, PIGG, PIGH, PIGK, PIGL, PIGM, PIGO, PIGQ, PIGT, PIGU, PIGV, PIGW, PIGX, PIGZ, PIK3C2B, PIP4K2B, PJA2
14. PKD2, PKMYT1, PLA2G12A, PLA2G4C, PLA2G6, PLCD4, PLCL2, PLD1, PLD3, PLIN2, PLN, PLOD1, PLOD2, PLOD3, PLP1, PLP2, PNPLA6, POFUT1, POFUT2, POGLUT1, POGLUT2, POGLUT3, POLR2D, POM121, POMC, POMGNT1, POMT1, POMT2, POR, PPIB, PPIC, PPM1E, PPP1R15A, PPP1R15B, PPP1R3A, PRDX4, PRKCD, PRKCSH, PRKN, PRL, PRNP, PRSS33, PRSS50, PSEN1, PSEN2, PSENEN, PSG1, PSMA4, PSMB8, PSME2
15. PSMF1, PSMG1, PTGDS, PTGES2, PTGFRN, PTGIS, PTGS1, PTGS2, PTP4A1, PTPN1, PTPN2, PTPN20, PWP1, PYCARD, PYGM, QSOX1, RAB1A, RAB1B, RAB21, RAB24, RAB2A, RAB38, RAB3A, RAMP1, RASGRF1, RASGRF2, RC3H2, RCE1, RCN1, RCN2, RCN3, RDH10, RDH11, RDH14, RDH16, RDH5, REEP1, RER1, RGL4, RHOQ, RIDA, RINT1, RNASET2, RNF122, RNF128, RPIA, RPL10, RPN1, RPN2, RRAS
16. RRAS2, RRBP1, RSAD2, RTN1, RTN2, RTN3, RTP3, RYR1, RYR2, RYR3, S100A1, S100A7, SACM1L, SAMD15, SAR1A, SAR1B, SC5D, SCAP, SCAPER, SCARA3, SCD, SCD5, SCP2, SDCBP, SDF2L1, SEC13, SEC14L3, SEC14L4, SEC16A, SEC22A, SEC22B, SEC22C, SEC23A, SEC23B, SEC23IP, SEC24C, SEC24D, SEC31A, SEC61A1, SEC61A2, SEC61B, SEC61G, SEC62, SEC63, SELENON, SEMA3B, SERAC1, SERP1, SERPINA1, SERPINA2
17. SERPINB5, SERPINH1, SET, SFTPA1, SFTPB, SGCG, SGPL1, SGPP1, SGPP2, SHISA5, SHKBP1, SI, SIGMAR1, SIL1, SLC25A20, SLC27A2, SLC27A5, SLC2A13, SLC2A8, SLC31A1, SLC33A1, SLC35A2, SLC35D1, SLC36A2, SLC37A4, SLC38A10, SLC39A1, SLC39A7, SLC50A1, SLC52A1, SLC6A3, SLC6A4, SLC8B1, SLMAP, SLN, SMPD1, SMPD4, SNX14, SOAT1, SOAT2, SORT1, SPAST, SPG11, SPTLC1, SPTLC2, SQLE, SQSTM1, SRD5A1, SRD5A2, SREBF2
18. SRL, SRP68, SRP72, SRPRA, SRPRB, SSR1, SSR2, SSR3, SSR4, ST6GAL1, STAU1, STAU2, STBD1, STIM1, STS, STUB1, STX16, STX17, STX18, STX19, STX1A, STX1B, STX2, STX3, STX5, STX7, STX8, SUMF1, SUMF2, SURF4, SYNCRIP, SYNE1, SYNE2, SYPL1, SYT2, SYVN1, TAP2, TAPBP, TAPBPL, TBC1D1, TBXAS1, TCEAL4, TCL1A, TECR, TF, TFPI2, TG, TGFA, TICAM2, TLR3
19. TLR9, TM7SF2, TMBIM6, TMC6, TMC8, TMCO1, TMED10, TMED9, TMEM132A, TMEM235, TMEM8B, TMEM97, TMPRSS3, TMT1A, TMX1, TMX2, TNFRSF1A, TNFRSF6B, TOR1A, TOR1AIP1, TOR1AIP2, TOR1B, TOR3A, TP53, TP63, TPTE, TPTE2, TRADD, TRAM1, TRAM2, TRAPPC2, TRAPPC2L, TRDN, TRHR, TRPC4AP, TRPM4, TRPV1, TRPV4, TRPV6, TSHR, TSPAN1, TTC17, TTC34, TTC36, TTC9, TTN, TXNDC12, TXNDC15, TXNDC16, TXNDC5
20. TYR, TYW1, TYW1B, UBE2G1, UBE2G2, UBE2J1, UBQLN1, UBQLN4, UBXN2B, UBXN4, UFL1, UGCG, UGGT1, UGGT2, UGT2A1, UGT2A2, UGT2B11, UGT2B15, UGT2B17, UGT2B28, UGT2B4, UGT2B7, UGT8, ULBP1, ULBP2, ULK1, UPK1A, UPK1B, UPK2, UPK3A, UPK3B, URI1, USP17L2, USP20, USP33, VAMP8, VCP, VCPIP1, VHL, VIM, VKORC1, VMP1, VPREB3, VPS26A, VPS35, VWF, WDFY4, WDR81, WFS1, WTIP
21. XK, XYLT2, YIPF1, YKT6, YWHAG, ZDHHC16, ZFAND1, ZFAND2A, ZFAND2B, ZFYVE1, ZMPSTE24

Category: endoplasmic reticulum